RNA interference
Bos taurus pathway, WikiPathways WP3164
This pathway was inferred from Homo sapiens pathway WP2805 with a 46.0% conversion rate.
Classified as: RNA degradation pathway

The process of RNA-interference in eukaryotic cells. Long precursor microRNA (miRNA), called pri-miRNA, is cleaved by RNase III endonuclease (Drosha) into pieces of approximately 70 nucleotides each (called pre-miRNA) in the nucleus. Following transportation into the cytoplasm by exportin 5 another RNase III endonuclease (Dicer) cleaves it into mature miRNA segments. Degradation of messenger RNA (mRNA) and translational repression occurs after miRNA binds to the RNA-induced silencing complex (RISC). Cytoplasmic long double-stranded RNA (dsRNA) is cleaved by Dicer into small interfering RNA (siRNA), which is incorporated into RISC, resulting in the cleavage and degradation of specific target mRNA. Synthetic double-stranded siRNA is not processed by Dicer and directly incorporated by the RISC.

Interactions (the order is not curated; it follows the arrows of the diagram):
1. pri-miRNA [nucleus] -> pre-miRNA [nucleus] (promoted by DROSHA:DGCR8 complex)
2. pre-miRNA [nucleus] -> (miRNA, exo-siRNA) (promoted by DICER1)
3. (miRNA, exo-siRNA) -> RISC (inhibited by ERI1 (LOC785868))
4. RISC -> Translational repression or mRNA degradation
5. dsRNA -> siRNA (promoted by DICER1)
6. siRNA -> RISC
7. RISC -> mRNA cleavage and degradation
8. XPO5 [nucleus] -> XPO5 [nucleus]

Also drawn, without a connecting line: exo-siRNA

Genes and proteins (5): DICER1, XPO5, DROSHA, DGCR8, LOC785868

Diagram labels: Legend; Nucleus; RNA-induced silencing complex; RISC; Exogenous small interfering RNAs
Literature for components:
- ERI1 (LOC785868): PMID 24929628
References:
- Ozpolat B et al. (2014) Liposomal siRNA nanocarriers for cancer therapy. Adv Drug Deliv Rev. PMID 24384374
- Thomas MF et al. (2014) Eri1: a conserved enzyme at the crossroads of multiple RNA-processing pathways. Trends Genet. PMID 24929628